NOS3: pathway-derived functional interactions
Reactome functional interaction network. Organism: Homo sapiens.

- NOS3 acts on [catalysis, same complex, shared input] DNM2, WASL.
- NOS3 acts on and is acted on by [activation, catalysis, same complex, shared input] AKT1.
- NOS3 is acted on by [activation, catalysis, same complex, shared input] PRKACA.
- NOS3 is acted on by [activation, same complex, same reaction] CALM3.
- NOS3 is acted on by [activation] ESR1, ESR2, GNAI1, GNAI2, GNAI3, GNAO1, GNAZ, GNB1, GNG2, KDR, PRKCD, VEGFA.
- NOS3 is acted on by [catalysis, same complex, shared input] CAV1, HSP90AA1, NOSIP, NOSTRIN.
- NOS3 is acted on by [catalysis] LYPLA1, NMT1, NMT2, PKN2, PRKACB, PRKACG, ZDHHC21.
- NOS3 is functionally linked, without direction, to [same complex, shared input] CTBP1, GAB1, HSP90AB1, PTPN11.
- NOS3 is functionally linked, without direction, to [same complex] DLG4.
- NOS3 is functionally linked, without direction, to [same reaction] MAPK3.